A glycan

## Properties
* Mass: 3259
* Composition: (Gal)4 (GlcNAc)8 (Man)3 (S)6

This glycan is Keratan sulfate.
KEGG glycan G04197
Also called: (Gal)4 (GlcNAc)8 (Man)3 (S)6

## Cross-references
* CCSD
* GlyTouCan: G07380YZ
* JCGGDB: JCGG-STR026964
